Organism: Vibrio cholerae O1 biovar El Tor str. N16961
Source: CollecTF

Activated targets (1):
- VC0934: site TAAACTAAAGTTTA at NC_002505.1:998971-998984, Comparative genomics search, DNAse footprinting, EMSA, Luciferase reporter assay, Motif-discovery, Site directed mutagenesis, Visual sequence inspection, PMID 25622616

Regulon: VpsT regulon
Regulator gene: Q9KKZ8
